Target: SMAD6
Organism: Homo sapiens
Identifier: O43541
Protein name: SMAD family member 6

Regulation collected from pathway and interaction resources:
1. SMURF1 (E3 ubiquitin-protein ligase SMURF1) inhibits SMAD6 [BioGRID, HPRD, KEGG, SIGNOR, Wang; PMID 29950561, 11278251, 22298955]
2. MAP3K7 (Mitogen-activated protein kinase kinase kinase 7) acts on SMAD6 [BioGRID, HPRD, InnateDB, PhosphoPoint, Wang; PMID 10748100, 11737269]
3. BMPR1B (Bone morphogenetic protein receptor type-1B) acts on SMAD6 [HPRD, PhosphoPoint; PMID 15761153]
4. CREB1 (Cyclic AMP-responsive element-binding protein 1) activates SMAD6 [SPIKE; PMID 20864035]
5. PRKX (cAMP-dependent protein kinase catalytic subunit PRKX) activates SMAD6 [IntAct, PhosphoSite, SIGNOR, dbPTM, iPTMnet; PMID 16491121]
6. PRMT1 (Protein arginine N-methyltransferase 1) inhibits SMAD6 [SignaLink3; PMID 23747011]
7. TGFBR1 (TGF-beta receptor type-1) activates SMAD6 [Cui2007, HPRD, NetPath, PhosphoPoint, SPIKE, Wang; PMID 9335505]
8. UBE2O ((E3-independent) E2 ubiquitin-conjugating enzyme) inhibits SMAD6 [SIGNOR, SignaLink3; PMID 23455153]
9. Signalling regulators without a cited paper, each activates SMAD6: MKNK2, TGFB1, TGFB2, TGFB3, TGFBR2 [Wang]
10. SMAD1 (SMAD family member 1) induces transcription of SMAD6 [ExTRI, NTNU.Curated, RegNetwork, SIGNOR, TRED, DoRothEA confidence D; PMID 10692396, 17215250, 22072987, 22219353]
11. SMAD5 (SMAD family member 5) induces transcription of SMAD6 [GEREDB, SIGNOR; PMID 10692396, 16436528, 22219353]
12. CREB1 (Cyclic AMP-responsive element-binding protein 1) induces transcription of SMAD6 [ExTRI, NTNU.Curated, TRRUST, DoRothEA confidence D; PMID 14755548]
13. RUNX1 (Runt-related transcription factor 1) induces transcription of SMAD6 [ExTRI, Pavlidis2021; PMID 21576367]
14. Transcription factors without a cited paper, each regulates transcription of SMAD6: SMAD3 [JASPAR, RegNetwork, TRED, DoRothEA confidence C]; SMAD4 [JASPAR, ReMap, RegNetwork, TRED, DoRothEA confidence B]
15. Ubiquitination at Lys173 by UBE2O [SIGNOR; PMID 23455153]
16. Phosphorylation at Ser435 by PRKX [PhosphoSite, dbPTM; PMID 16491121]
17. Binding partners, no direction known: AR [Cui2007, Wang]; RUNX2 [HPRD, SPIKE; PMID 16299379, 17145710]; SMURF2 [HPRD, Lit-BM-17, SPIKE, Wang; PMID 15231748, 15761153, 15221015, 24850914]; STAMBP [HPRD, Lit-BM-17; PMID 11483516]; STRAP [CancerCellMap, Cui2007, HPRD, NetPath, Wang; PMID 10757800]

Intercellular roles and location: intracellular
SIGNOR pathways: TGF-beta Signaling
NetPath pathways: Transforming growth factor beta (TGF-beta) receptor
SignaLink pathways: Receptor tyrosine kinase; TGF